Itaconate (cpd00380) in ModelSEED biochemistry

formula C5H4O4, charge -2, mass 128.0; SMILES C=C(CC(=O)[O-])C(=O)[O-]; InChIKey LVHBHZANLOWSRM-UHFFFAOYSA-L

Synonyms: 2-methylidenebutanedioate; 2-methylsuccinate; 2-propene-1,2-dicarboxylic acid; Itaconic acid; Methylenesuccinic acid; itaconic acid; methylenebutanedioic acid; methylenesuccinate(2-)

KEGG C00490; MetaCyc ITACONATE; ChEBI 17240; BiGG itacon

Formed in:
- H+ + cis-Aconitate => CO2 + Itaconate (rxn01605, EC 4.1.1.6)
- 2 H+ [outside] + Itaconate [outside] <=> 2 H+ [inside] + Itaconate [inside] (rxn12562)
- H+ + trans-Aconitate => CO2 + Itaconate (rxn40604, EC 4.1.1.z)
Consumed in:
- ATP + CoA + Itaconate <=> ADP + Phosphate + Itaconyl-CoA (rxn01731, EC 6.2.1.5)
- CoA + GTP + Itaconate <=> Phosphate + GDP + Itaconyl-CoA (rxn01732, EC 6.2.1.4)
- CoA + ITP + Itaconate <=> Phosphate + IDP + Itaconyl-CoA (rxn01733, EC 6.2.1.4)
- Succinyl-CoA + Itaconate <=> Succinate + Itaconyl-CoA (rxn01734, EC 2.8.3.20, 2.8.3.7)
- Acetyl-CoA + Itaconate <=> Acetate + Itaconyl-CoA (rxn40352)
- O2 + Itaconate + Reduced flavin <=> H2O + Flavin + 2-hydroxyparaconate (rxn48503)
- Itaconate + L-cysteinyl-[protein] <=> S-(2,3-dicarboxypropyl)-L-cysteinyl-[protein] (rxn54974)